L-arginine biosynthesis in Methanoregula boonei (strain DSM 21154 / JCM 14090 / 6A8)

Class: Amino-acid biosynthesis

Sub-pathway: N(2)-acetyl-L-ornithine from L-glutamate
Step 2 of 4: Acetylglutamate kinase, gene argB (Mboo_0071), UniProt A7I4D4, EC 2.7.2.8
  N-acetyl-L-glutamate + ATP = N-acetyl-L-glutamyl 5-phosphate + ADP [RHEA:14629]
  Location: Cytoplasm
  Evidence for the pathway: by sequence model
Step 3 of 4: N-acetyl-gamma-glutamyl-phosphate reductase, gene argC (Mboo_0068), UniProt A7I4D1, EC 1.2.1.38
  N-acetyl-L-glutamate 5-semialdehyde + phosphate + NADP(+) = N-acetyl-L-glutamyl 5-phosphate + NADPH + H(+) [RHEA:21588]
  Location: Cytoplasm
  Function: Catalyzes the NADPH-dependent reduction of N-acetyl-5-glutamyl phosphate to yield N-acetyl-L-glutamate 5-semialdehyde.
  Evidence for the pathway: by sequence model

Sub-pathway: carbamoyl phosphate from bicarbonate
Step 1 of 1: Carbamoyl phosphate synthase large chain, gene carB (Mboo_0834), UniProt A7I6J1, EC 6.3.4.16, 6.3.5.5
  hydrogencarbonate + L-glutamine + 2 ATP + H2O = carbamoyl phosphate + L-glutamate + 2 ADP + phosphate + 2 H(+) [RHEA:18633]
  hydrogencarbonate + NH4(+) + 2 ATP = carbamoyl phosphate + 2 ADP + phosphate + 2 H(+) [RHEA:18029]
  Cofactors: Mg(2+), Mn(2+)
  Evidence for the pathway: by sequence model
